Organism: Clostridium scindens (strain JCM 10418 / VPI 12708)

Member: 3-oxocholoyl-CoA 4-desaturase, gene baiCD, UniProt P19410, EC 1.3.1.115
  7alpha,12alpha-dihydroxy-3-oxochol-24-oyl-CoA + NAD(+) = 7alpha,12alpha-dihydroxy-3-oxochol-4-en-24-oyl-CoA + NADH + H(+) [RHEA:56664] PMID:18047844
  7alpha-hydroxy-3-oxochol-24-oyl-CoA + NAD(+) = 7alpha-hydroxy-3-oxochol-4-en-24-oyl-CoA + NADH + H(+) [RHEA:56660] PMID:18047844
  Cofactors: FMN, FAD, [4Fe-4S] cluster
  Function: Stereo-specific NAD(H)-dependent 3-oxo-delta4-cholenoic acid oxidoreductase involved in bile acid 7alpha-dehydroxylation.
  Evidence for the pathway: curator inference (PMID:18047844)
Member: Bile acid transporter, gene baiG, UniProt P32369
  Location: Cell membrane; Multi-pass membrane protein
Member: 7-beta-hydroxy-3-oxochol-24-oyl-CoA 4-desaturase, gene baiH, UniProt P32370, EC 1.3.1.116
  7beta-hydroxy-3-oxochol-24-oyl-CoA + NAD(+) = 7beta-hydroxy-3-oxochol-4-en-24-oyl-CoA + NADH + H(+) [RHEA:56668] PMID:18047844
  Cofactors: FMN, FAD, [4Fe-4S] cluster
  Regulation: Activity is inhibited by sulfhydryl-reactive compounds, acriflavine, o-phenanthroline and EDTA.
  Evidence for the pathway: curator inference (PMID:18047844)
Member: Bile acid-inducible operon protein I, gene baiI, UniProt P32371

Pathway: bile acid degradation (lipid metabolism) in Clostridium scindens (strain JCM 10418 / VPI 12708).
